9-Oxononanoic acid (cpd15038) in ModelSEED biochemistry

formula C9H15O3, charge -1, mass 171.0; SMILES O=CCCCCCCCC(=O)[O-]; InChIKey WLGDDELKYAWBBL-UHFFFAOYSA-M

Synonyms: 9-ketononanoate; 9-oxo-nonanoate; 9-oxo-nonanoic acid; 9-oxononanoate

KEGG C16322; MetaCyc CPD-8686; ChEBI 77812

Formed in:
- 9(S)-HPOT => 9-Oxononanoic acid + 3,6-Nonadienal (rxn07658)
- 9(S)-HPOD => 9-Oxononanoic acid + (3Z)-nonenal (rxn24963)
- H2O + NADP + 4 H+ + (2E,4E,6E)-4-methylocta-2,4,6-trienedial => NADPH + 9-Oxononanoic acid (rxn36485, EC 1.2.1.5)
- H2O + NAD + 4 H+ + (2E,4E,6E)-4-methylocta-2,4,6-trienedial => NADH + 9-Oxononanoic acid (rxn36486, EC 1.2.1.5)
- 9(S)-HPOD => 9-Oxononanoic acid + (E)-2-nonen-1-al (rxn43250)
- 9(S)-HPOT => Nona-2,6-dienal + 9-Oxononanoic acid (rxn48187)
- H2O + 1-hexadecanoyl-2-(9-oxononanoyl)-sn-glycero-3-phosphocholine => H+ + 1-Palmitoylglycerophosphocholine + 9-Oxononanoic acid (rxn51337)